One subsystem of Konduru2020 - Genome-scale metabolic reconstruction and in silico analysis of rice leaf blight pathogen, Xanthomonas oryzae (BioModels MODEL1912100001), a genome-scale metabolic model of Xanthomonas oryzae: 1 reaction and 1 gene.

reaction | equation | compartment | EC | gene rule | PMID
3HBZS | chorismate + H+ <-> 3-Hydroxybenzoate + Pyruvate | cytosol or cell or cytosol | 4.1.3.45 | XOO4322 | -

Subsystem: Xanthomonidin Biosynthesis